Caption: (a–d) Representative metabolic pathway maps of DEPs involved in oxidative phosphorylation pathway in KEGG (including the expression of SDH2 (a), COR1 (b), COX4 (c) and ATP1 (d) proteins during the storage of V. volvacea at 4 °C).
Paper: Differential proteomics study of postharvest Volvariella volvacea during storage at 4 °C. Lei Zha, et al. Sci Rep. 2020;10:13134. PMC7403728, F9
Pathway figure: (a–d) Representative metabolic pathway maps of DEPs involved in oxidative phosphorylation pathway in KEGG (including the expression of SDH2 (a), COR1 (b), COX4 (c) and ATP1 (d) proteins during the storage of V
